Curated chemical-gene interactions, Comparative Toxicogenomics Database
Organism: Sturnus vulgaris

The compound results in increased expression of mRNA:
- NPVF (PMID 21771888)

Compound: Melatonin (MeSH D008550)
